bu-zhong-yi-qi-tang
Mus musculus, Comparative Toxicogenomics Database, MeSH C402943

Interactions in context:
- bu-zhong-yi-qi-tang inhibits the reaction [Estradiol results in increased expression of ESR1 mRNA] (PMID 17089059)
- bu-zhong-yi-qi-tang inhibits the reaction [Estradiol results in increased expression of ESR2 mRNA] (PMID 17089059)
- bu-zhong-yi-qi-tang inhibits the reaction [Picryl Chloride results in increased expression of IL4 protein] (PMID 12188032)
- bu-zhong-yi-qi-tang inhibits the reaction [Estradiol results in increased expression of JUN mRNA] (PMID 17089059)
- bu-zhong-yi-qi-tang inhibits the reaction [Estradiol results in increased expression of TNF mRNA] (PMID 17089059)
